Largely different carotenogenesis in two pummelo fruits with different flesh colors
Largely different carotenogenesis in two pummelo fruits with different flesh colors. Fuhua Yan, et al. PLoS One. 2018;13(7):e0200320. PMC6037374, F1

Note: Acetyl-CoA: acetoacetyl-coenzyme A. BCH: β-carotene hydroxylase gene. CCS: chromoplast-specific lycopene β-cyclase gene. CRTISO: carotenoid isomerase gene. DXP: 1-deoxy-D-xylulose-5-phosphate. CmDXR: 1-deoxy-D-xylulose-5-phosphate reductoisomerase gene. DXS: 1-deoxy-D-xylulose-5-phosphate synthase gene. FPP: farnesyl pyrophosphate. GAP: D-glyceraldehyde-3-phosphate. GGPP: geranylgeranyl diphosphate. IAA: indole-3-acetic acid. IPP: isopentenyl pyrophosphate. JA: jasmonic acid. LCYb: lycopene β-cyclase gene. LCYe: lycopene ε-cyclase gene. Lipid: lipid (pathway). MVA: mevalonic acid (pathway). MEP: methylerythritol 4-phosphate (pathway). NSY: neoxanthin synthase gene. PDS: phytoene desaturase gene. PEP: phosphoenolpyruvate. PSY: phytoene synthase gene. SA: salicylic acid. ZDS: ζ-carotene desaturase gene. ZEP: zeaxanthin epoxidase gene. ZISO: 15-cis-ζ-carotene isomerase gene. The red and italic abbreviations denote genes investigated in this study. The green in the filled frames denote compounds detected in this study.
